tRNA-uridine 2-thiolation (yeast mitochondria) (MetaCyc pathway)

4 reactions in ModelSEED biochemistry, ordered through shared intermediates.

1. H2O + Glycine + GTP + Acceptor + METHYLENE-THF-GLU-N + tRNA-uridine34 <=> Phosphate + GDP + 2 H+ + 5-carbo-me-ami-me-ur-34-tRNALeu + Donor-H2 + DIHYDROFOLATE-GLU-N
  unnamed reaction, rxn47418
2. ATP + C15812 + 5-carbo-me-ami-me-ur-34-tRNALeu + Donor-H2 <=> PPi + AMP + H+ + Acceptor + L-Cysteine-Desulfurases + tRNA-containing-5-CarbMeAminome-2-ThioU
  unnamed reaction, rxn45702
3. L-Cysteine + L-Cysteine-Desulfurases <=> L-Alanine + H+ + Persulfurated-L-cysteine-desulfurases
  IscS, rxn26037; EC 2.8.1.7
4. L-Cysteine + L-Cysteine-Desulfurases <=> L-Alanine + C15812
  L-cysteine:[enzyme cysteine] sulfurtransferase, rxn42413

Classes: Nucleic Acid Processing; Macromolecule Modification

Contains: L-alanine biosynthesis III